MNXR163442: S-adenosyl-L-methionine:protoheme C-methyltransferase (anaerobilin-producing)

Reaction: S-adenosyl-L-homocysteine + 5'-deoxyadenosine + Fe(2+) + 2 Oxidized flavodoxin + L-methionine + Anaerobilin = 2 S-adenosyl-L-methionine + heme b + 2 Reduced flavodoxin
Not balanced or not checked.
Compounds:
- S-adenosyl-L-homocysteine (MNXM1102167; chebi:57856), C14H20N6O5S, charge 0, SMILES NC1=NC=NC2=C1N=CN2[C@@H]1O[C@H](CSCC[C@H]([NH3+])C(=O)[O-])[C@@H](O)[C@H]1O
- 5'-deoxyadenosine (MNXM1103313; chebi:17319), C10H13N5O3, charge 0, SMILES C[C@H]1O[C@@H](N2C=NC3=C2N=CN=C3N)[C@H](O)[C@@H]1O
- Fe(2+) (MNXM1370983; chebi:29033), Fe, charge 2, SMILES [Fe+2]
- Oxidized flavodoxin (MNXM727219; keggC:C02869)
- L-methionine (MNXM738804; chebi:57844), C5H11NO2S, charge 0, SMILES CSCC[C@H]([NH3+])C(=O)[O-]
- Anaerobilin (MNXM814663; keggC:C21603), C35H36N4O4, charge 0, SMILES C=CC1=N/C(=C\C2=N/C(=C\C3=C(CCC(=O)O)C(C)=C(/C=C4\N=CC(C)=C4C=C)N3)C(CCC(=O)O)=C2C)C(C)=C1C=C
- S-adenosyl-L-methionine (MNXM1363767; chebi:59789), C15H23N6O5S, charge 1, SMILES C[S+](CC[C@H]([NH3+])C(=O)[O-])C[C@H]1O[C@@H](N2C=NC3=C2N=CN=C3N)[C@H](O)[C@@H]1O
- heme b (MNXM249; chebi:60344), C34H30FeN4O4, charge -2, SMILES C=CC1=C(C)C2=CC3=C(C=C)C(C)=C4C=C5C(C)=C(CCC(=O)[O-])C6=[N+]5[Fe-2]5(N7C(=CC1=[N+]25)C(C)=C(CCC(=O)[O-])C7=C6)N43
- Reduced flavodoxin (MNXM727503; keggC:C02745)
EC numbers: 2.1.1.342 (anaerobilin synthase)

The same reaction in each source database:
- KEGG R11700 (S-adenosyl-L-methionine:protoheme C-methyltransferase (anaerobilin-producing)): 2 S-Adenosyl-L-methionine + Heme + 2 Reduced flavodoxin <=> S-Adenosyl-L-homocysteine + L-Methionine + 5'-Deoxyadenosine + Anaerobilin + Fe2+ + 2 Oxidized flavodoxin
